Ptpn22 (Tyrosine-protein phosphatase non-receptor type 22, P29352), Mus musculus
============================================================

Lipid metabolism enzyme curated in SwissLipids (SLP:000001911). Curated reactions: 1.

- 1 H2O + 1 N-(5Z,8Z,11Z,14Z-eicosatetraenoyl)-ethanolamine phosphate => 1 anandamide + 1 phosphate [RHEA:56533]